Curated chemical-gene interactions, Comparative Toxicogenomics Database
Organism: organism not stated

The compound affects the expression of:
- PLAUR, SERPINE1 (PMID 21788198)

The compound results in decreased expression of:
- CCL2 (PMID 21788198)

Compound: etoxazole (MeSH C508136)
